chondroitin beta-D-glucuronate (cpd43508) in ModelSEED biochemistry

Consumed in:
- 3-phosphoadenylylsulfate + chondroitin beta-D-glucuronate <=> Adenosine 3-5-bisphosphate + 2 H+ + Chondroitin 6-sulfate (rxn48663)
- 3-phosphoadenylylsulfate + chondroitin beta-D-glucuronate <=> Adenosine 3-5-bisphosphate + H+ + Chondroitin 4-sulfate (rxn49032)